# ATP-dependent bile acid permease (YBT1, YLL048C, UniProt P32386)

Organism: Saccharomyces cerevisiae S288C
Location: Membrane; Multi-pass membrane protein (Potential)
General function: Involved in ATP binding
Specific function: Exhibits ATP-dependent bile acid transport

## Reactions
taurocholic acid + Adenosine triphosphate + water => taurocholic acid + phosphate + hydron + ADP

## Metabolites
Adenosine triphosphate; taurocholic acid; hydron; water; ADP

## Gene Ontology
Component: cell part; membrane part; intrinsic to membrane; integral to membrane
Function: transporter activity; transmembrane transporter activity; active transmembrane transporter activity; catalytic activity; hydrolase activity; hydrolase activity, acting on acid anhydrides; hydrolase activity, acting on acid anhydrides, in phosphorus-containing anhydrides; binding; primary active transmembrane transporter activity; nucleoside binding; P-P-bond-hydrolysis-driven transmembrane transporter activity; purine nucleoside binding; ATPase activity, coupled to transmembrane movement of substances; adenyl nucleotide binding; pyrophosphatase activity; adenyl ribonucleotide binding; nucleoside-triphosphatase activity; ATP binding; ATPase activity; nucleotide binding
Process: transmembrane transport; establishment of localization; transport

## References
PMID 9169871, PMID 8139928, PMID 9182565, PMID 11875433, PMID 14562106, PMID 15665377, PMID 17330950, PMID 17563356, PMID 18407956